Subunit: IGHE
Organism: Homo sapiens

Complexes listed under this subunit:
IGHE x6, FCER2 x6 [PDB; PDB:4ki1, PDB:5lgk, PDB:4ezm, PDB:4gko]
IGHE x2, FCER1A [PDB; PDB:1f6a, PDB:8z0t, PDB:2y7q, PDB:8c1b, PDB:7sht]
IGHE x2 [PDB; PDB:2wqr, PDB:3h9y, PDB:7si0, PDB:1o0v, PDB:6eyo, PDB:7shz, PDB:5mol, PDB:5moi]
IgE - Ig lambda 7 immunoglobulin complex, constant regions: IGLC7 x2, IGHE x2 [ComplexPortal; PMID 14755292, 20176268]
IgE - Ig lambda 6 immunoglobulin complex, constant regions: IGHE x2, IGLC6 x2 [ComplexPortal; PMID 14755292, 20176268]